E3 Ubiquitin Ligases Pellinos as Regulators of Pattern Recognition Receptor Signaling and Immune responses
E3 Ubiquitin Ligases Pellinos as Regulators of Pattern Recognition Receptor Signaling and Immune responses. Andrei E. Medvedev, et al. Immunol Rev. ;266(1):109-122. PMC4473797, F6

A: TLR3 exclusively employs TRIF to recruit RIP1 in order to activate TAK1-driven activation of NF-κB and to trigger activation of TBK1/IKKe kinases to phosphorylate and activate IRF3 and IRF7, leading to the induction of type I IFNs. TRAF6 promotes K63-linked polyubiquitination of IRF7, facilitating its activation and nuclear translocation. TBK1/IKK-ε pathway up-regulates expression of Pellino-3, leading to Plelino-3-mediated polyubiquitination of TRAF6, which blocks TRAF6-mediated ubiquitination and activation of IRF7 and impaired induction of type I IFNs. B: Upon microbial infection of the gut, bacterial-derived MDP, a component of peptidoglycan, is recognized by NOD2, resulting in receptor oligomerization and signal transduction. The signaling cascade involves recruitment of RIP-2 to NOD2, RIP2-Pellino-3 association and Pellino-3-mediated K63-linked polyubiquitination of RIP2, promoting recognition of polyUb moieties via Ub recognition domains of TAB1/TAB2 associated with TAK1 and by NEMO (IKKγ) associated with IKKα/IKKβ, facilitating their recruitment and activation. TAK1 subsequently activates MAPKs, AP1 and NF-κB to drive expression of cytokines, chemokines and antimicrobial peptides.

Possible Homo sapiens genes, matched automatically to the figure's text: TLR3, IRF3, IRF7
